Drug: Mavrostobart (USAN/INN)
KEGG drug D13146

## Properties
* Formula: C6540H10048N1718O2045S42
* Exact mass: 146716.3345
* Mol weight: 146806.84
* Type: Peptide Monoclonal antibody
* Sequence: (Heavy chain) EVQLVESGGG LVQPGQSLKL SCKASGYAFS SYWMNWVKQR PGKGLEWIGQ IYPGDGDTYY SGKFKGRATL SADKSKNTAY LQLNNLRAED TAVYYCAREA IYYGNYVFTY WGQGTLVTVS SASTKGPSVF PLAPCSRSTS ESTAALGCLV KDYFPEPVTV SWNSGALTSG VHTFPAVLQS SGLYSLSSVV TVPSSSLGTK TYTCNVDHKP SNTKVDKRVE SKYGPPCPPC PAPEFLGGPS VFLFPPKPKD TLMISRTPEV TCVVVDVSQE DPEVQFNWYV DGVEVHNAKT KPREEQFNST YRVVSVLTVL HQDWLNGKEY KCKVSNKGLP SSIEKTISKA KGQPREPQVY TLPPSQEEMT KNQVSLTCLV KGFYPSDIAV EWESNGQPEN NYKTTPPVLD SDGSFFLYSR LTVDKSRWQE GNVFSCSVMH EALHNHYTQK SLSLSLGK (Light chain) DIVMTQSPSL LSASLGDRVT ISCKSSQSLL NSSNQKNYLA WYQQKPGQSP KLLVYFASTR DSGVPDRFSG SGSGTDFTLT ISSLEPEDFA TYFCQQHYST PLTFGAGTKL EIKRTVAAPS VFIFPPSDEQ LKSGTASVVC LLNNFYPREA KVQWKVDNAL QSGNSQESVT EQDSKDSTYS LSSTLTLSKA DYEKHKVYAC EVTHQGLSSP VTKSFNRGEC (Disulfide bridge: H22-H96, H135-H148, H204-L220, H227-H'227, H230-H'230, H262-H322, H368-H426, H'22-H'96, H'135-H'148, H'204-L'220, H'262-H'322, H'368-H'426, L23-L94, L140-L200, L'23-L'94, L'140-L'200)

## Efficacy
* Antineoplastic, Anti-CD73 antibody

## Targets
* NT5E (CD73)

## Pathways of the targets
* Purine metabolism (hsa00230)
* Pyrimidine metabolism (hsa00240)
* Nicotinate and nicotinamide metabolism (hsa00760)
* Nucleotide metabolism (hsa01232)

## Classification
* Target-based classification of drugs > Enzymes > Hydrolases (EC3) > Phosphatases > NT5E (CD73)

## Cross-references
* CAS: 2928515-12-0
* PubChem: 518038668
